CKAP5: innate immunity interactions
Curated in InnateDB. Organism: Homo sapiens.

GRK5 physically associates with CKAP5 (physical association). pull down, epithelial cell, breast adenocarcinoma cell line, PMID 22952844